The IMD pathway is involved in antiviral signaling
The Fly Way of Antiviral Resistance and Disease Tolerance. Jonathan Chow, et al. Adv Immunol. 2018;140:59-93. PMC6698369, F4

The IMD pathway is involved in antiviral signaling. Similar to Toll signaling during viral infection, how viruses are sensed by the IMD pathway is unclear. IMD signaling leads to the activation of the NF-κB protein Relish. Nuclear translocation of Relish promotes the transcription of dSTING and potentially other antiviral genes.

Text mining of the figure suggests these Drosophila melanogaster genes: PGRP-LC, imd, PGRP-LE
